azelastine
Mus musculus, Comparative Toxicogenomics Database, MeSH C020976

Effects on cell and tissue processes:
- azelastine inhibits the reaction [INS protein results in increased establishment of protein localization to plasma membrane], in 3T3-L1 Cells (PMID 30591588)
- azelastine inhibits the reaction [[INS protein results in increased establishment of protein localization to plasma membrane] which affects the localization of SLC2A4 protein], in 3T3-L1 Cells (PMID 30591588)
- azelastine inhibits the reaction [Oxaliplatin results in increased positive regulation of mast cell degranulation], in Skin, Mast Cells (PMID 26804251)
